EC 2.4.1.85: cyanohydrin beta-glucosyltransferase

Reaction catalysed:
- (S)-4-hydroxymandelonitrile + UDP-alpha-D-glucose = dhurrin + UDP + H(+)
Other names: UDP-glucose-p-hydroxymandelonitrile glucosyltransferase; UGT85B1; uridine diphosphoglucose-cyanohydrin glucosyltransferase; uridine diphosphoglucose-p-hydroxymandelonitrile glucosyltransferase
Comments:
- Acts on a wide range of substrates in vitro, including cyanohydrins, terpenoids, phenolics, hexanol derivatives and plant hormones, in a regiospecific manner.
- Involved in the biosynthesis of the cyanogenic glucoside dhurrin in sorghum, along with EC 1.14.14.36 and EC 1.14.14.37.
- This reaction prevents the disocciation and release of toxic hydrogen cyanide.
Class: Transferases (EC 2.-.-.-) > Glycosyltransferases (EC 2.4.-.-) > Hexosyltransferases (EC 2.4.1.-)
Rhea reactions: (S)-4-hydroxymandelonitrile + UDP-alpha-D-glucose = dhurrin + UDP + H(+) (RHEA:12853)
Pathways recorded on its proteins:
- Secondary metabolite biosynthesis; dhurrin biosynthesis; dhurrin from L-tyrosine (1)

Swiss-Prot proteins (1 in 1 organisms):
- Sorghum bicolor (Sorghum) (Sorghum vulgare): UGT85B1 (Q9SBL1)
